MNXR168581: receptor protein serine/threonine kinase

Reaction: L-threonyl-[receptor-protein] (MNXM1090230) + ATP (MNXM3) = O-phospho-L-threonyl-[receptor-protein] (MNXM1090231) + ADP (MNXM40333)
Not balanced or not checked.
EC numbers: 2.7.11.30 (receptor protein serine/threonine kinase)

The same reaction in each source database:
- Rhea 44880: L-threonyl-[receptor-protein] + ATP = O-phospho-L-threonyl-[receptor-protein] + ADP + H(+)
